A KEGG ortholog group

## Diseases
- Helsmoortel-van der Aa syndrome (H02365)

## Functional classification
- KEGG Orthology (KO) > Brite Hierarchies > Protein families: genetic information processing > Transcription factors
- KEGG Orthology (KO) > Brite Hierarchies > Protein families: genetic information processing > Chromosome and associated proteins
- Transcription factors > Eukaryotic type > Helix-turn-helix > Homeo domain ZF
- Chromosome and associated proteins > Eukaryotic type > Heterochromatin formation proteins > Other heterochromatin formation proteins

Name of this ortholog: activity-dependent neuroprotector homeobox protein
KEGG ortholog K22591
Symbol: ADNP

## Genes in model organisms
- Homo sapiens (human): ADNP
- Mus musculus (house mouse): Adnp
- Rattus norvegicus (rat): Adnp
- Danio rerio (zebrafish): adnpb, adnpa

## References
- Zamostiano R et al. Cloning and characterization of the human activity-dependent neuroprotective protein. J Biol Chem 276:708-14 (2001) PMID:11013255
